Organism: Bos taurus
Source: PhosphoSitePlus kinase-substrate dataset
Notation: residue and position, then seven residues on each side, with modifiable residues in lower case

Substrates (1):
- SYN1 (synapsin I): S551 PATRPPAsPsPQRQA (in vitro, rat kinase); S605 AGPTRQAsQAGPMPR (in vitro, rat kinase); S9 NYLRRRLsDSNFMAN in Synapsin_N (in vitro, rat kinase)

Kinase: Pak3 (p21 (RAC1) activated kinase 3)
